salinomycin biosynthetic gene cluster from Streptomyces albus (MIBiG BGC0000144)

Organism: Streptomyces albus (NCBI taxon 1888)
Biosynthetic class: PKS, Type I
Locus: JN033543.1. Evidence linking the locus to the compound: Knock-out studies
Annotation: completeness complete, quality questionable.

Compounds
salinomycin: C42H70O11, 750.4918 Da; SMILES CC[C@H]([C@@H]1[C@H](C[C@H]([C@@]2(O1)C=C[C@H]([C@]3(O2)CC[C@@](O3)(C)[C@H]4CC[C@@]([C@@H](O4)C)(CC)O)O)C)C)C(=O)[C@@H](C)[C@H]([C@H](C)[C@H]5[C@H](CCC(O5)[C@@H](CC)C(=O)O)C)O; bioactivity: anticoccidial, antifungal, antiprotozoal; database ids pubchem:72370

Genes, in cluster order
AEZ53933.1 (151 aa, - strand): putative alkyl hydroperoxide reductase subunit C protein. predicted role: biosynthetic, additional
AEZ53934.1 (125 aa, - strand): putative membrane protein
AEZ53935.1 (166 aa, + strand): putative transcription regulator. predicted role: regulatory
AEZ53936.1 (258 aa, + strand): putative amidinotransferase
AEZ53937.1 (409 aa, + strand): putative ornithine aminotransferase. predicted role: biosynthetic, additional; domain order Aminotran_3
AEZ53938.1 (349 aa, - strand): putative zinc-binding dehydrogenase family oxidoreductase. predicted role: biosynthetic, additional; domains ADH_N
AEZ53939.1 (482 aa, + strand): putative glucose-6-phosphate 1-dehydrogenase. predicted role: transport
AEZ53940.1 (399 aa, + strand): putative membrane protein
AEZ53941.1 (327 aa, - strand): putative regulatory protein
AEZ53942.1 (160 aa, + strand): putative transcriptional regulator
AEZ53943.1 (572 aa, - strand): putative 3-hydroxybutyryl-CoA dehydrogenase. role: precursor biosynthesis (shown by knock-out)
AEZ53944.1 (342 aa, - strand): putative 3-oxoacyl-(acyl-carrier-protein ) synthase III. role: precursor biosynthesis (shown by knock-out); domains fabH
slnA1 (AEZ53945.1; 4925 aa, + strand): polyketide synthase. predicted role: biosynthetic; domain order PKS_KS(Hybrid-KS) - PKS_AT - PKS_PP - PKS_KS(Modular-KS) - PKS_AT - PKS_DH - PKS_KR - PKS_PP - PKS_KS(Modular-KS) - PKS_AT - PKS_DH - PKS_ER - PKS_KR - PKS_PP - PKS_Docking_Cterm
slnA2 (AEZ53946.1; 3917 aa, + strand): polyketide synthase. predicted role: biosynthetic; domain order PKS_Docking_Nterm - PKS_KS(Modular-KS) - PKS_AT - PKS_DH - PKS_KR - ACP - PKS_KS(Modular-KS) - PKS_AT - PKS_DH - PKS_ER - PKS_KR - PKS_PP - PKS_Docking_Cterm
slnA3 (AEZ53947.1; 2692 aa, + strand): polyketide synthase. predicted role: biosynthetic; domain order PKS_Docking_Nterm - PKS_KS(Modular-KS) - PKS_AT - ACP - PKS_KS(Modular-KS) - PKS_AT - PKS_KR - ACP - PKS_Docking_Cterm
slnA4 (AEZ53948.1; 1642 aa, + strand): polyketide synthase. predicted role: biosynthetic; domain order PKS_Docking_Nterm - PKS_KS(Modular-KS) - PKS_AT - PKS_KR - PKS_PP - PKS_Docking_Cterm
slnA5 (AEZ53949.1; 3750 aa, + strand): polyketide synthase. predicted role: biosynthetic; domain order PKS_Docking_Nterm - PKS_KS(Modular-KS) - PKS_AT - PKS_DH - PKS_ER - PKS_KR - ACP - PKS_KS(Modular-KS) - PKS_AT - PKS_KR - ACP - PKS_Docking_Cterm
slnA6 (AEZ53950.1; 1435 aa, + strand): polyketide synthase. predicted role: biosynthetic; domain order PKS_Docking_Nterm - PKS_KS(Modular-KS) - PKS_AT - PKS_DH - PKS_PP - PKS_Docking_Cterm
slnA7 (AEZ53951.1; 1644 aa, + strand): polyketide synthase. predicted role: biosynthetic; domain order PKS_Docking_Nterm - PKS_KS(Modular-KS) - PKS_AT - PKS_KR - PKS_PP - PKS_Docking_Cterm
slnA8 (AEZ53952.1; 3724 aa, + strand): polyketide synthase. predicted role: biosynthetic; domain order PKS_Docking_Nterm - PKS_KS(Modular-KS) - PKS_AT - PKS_KR - ACP - PKS_KS(Modular-KS) - PKS_AT - PKS_DH - PKS_ER - PKS_KR - PKS_PP - PKS_Docking_Cterm
slnA9 (AEZ53953.1; 2312 aa, + strand): polyketide synthase. predicted role: biosynthetic; domain order PKS_KS(Modular-KS) - PKS_AT - PKS_KR - ACP - PKS_KS(Modular-KS)
slnBI (AEZ53954.1; 128 aa, + strand): putative epoxide hydrolase
slnDI (AEZ53955.1; 265 aa, + strand): putative thioesterase. role: scaffold biosynthesis (shown by knock-out); domain order Thioesterase
slnM (AEZ53956.1; 271 aa, + strand): putative O-methyltransferase-like protein
slnE (AEZ53957.1; 93 aa, - strand): putative ferridoxin protein
slnF (AEZ53958.1; 407 aa, - strand): putative cytochrome P450. role: tailoring (shown by knock-out); domains p450
slnTI (AEZ53959.1; 319 aa, + strand): putative ABC transporter ATP-binding protein. predicted role: transport
slnTII (AEZ53960.1; 546 aa, + strand): putative antibiotic ABC transporter efflux pump
slnBII (AEZ53961.1; 149 aa, - strand): putative epoxide hydrolase. role: tailoring (shown by knock-out)
slnBIII (AEZ53962.1; 153 aa, - strand): putative epoxide hydrolase. role: tailoring (shown by knock-out)
slnC (AEZ53963.1; 484 aa, + strand): epoxidase. role: tailoring (shown by knock-out)
slnR (AEZ53964.1; 906 aa, + strand): putative transcriptional regulator. role: regulation (shown by knock-out)
slnDII (AEZ53965.1; 253 aa, + strand): putative thioesterase. role: scaffold biosynthesis (shown by knock-out); domain order Thioesterase
AEZ53966.1 (862 aa, + strand): putative peptide synthetase. predicted role: biosynthetic, additional; domain order Condensation_LCL - PCP
AEZ53967.1 (82 aa, - strand): hypothetical protein
AEZ53968.1 (855 aa, - strand): putative SARP family transcriptional regulator. predicted role: regulatory
AEZ53969.1 (597 aa, + strand): putative AMP-binding domain-containing protein. predicted role: biosynthetic, additional; domain order CAL_domain
AEZ53970.1 (572 aa, + strand): putative acyl-CoA dehydrogenase. predicted role: biosynthetic, additional
AEZ53971.1 (96 aa, + strand): putative peptide carrier protein. predicted role: biosynthetic, additional; domain order PKS_PP
AEZ53972.1 (279 aa, + strand): putative 4'-phosphopantetheinyl transferase. predicted role: biosynthetic, additional; domain order ACPS
AEZ53973.1 (327 aa, - strand): putative gamma-butyrolactone biosynthesis protein. predicted role: biosynthetic; domains AfsA
AEZ53974.1 (348 aa, - strand): hypothetical protein
AEZ53975.1 (389 aa, - strand): putative secreted protein
AEZ53976.1 (518 aa, - strand): putative beta-hexosaminidase
AEZ53977.1 (300 aa, - strand): putative sugar transporter membrane protein. predicted role: transport
AEZ53978.1 (328 aa, - strand): putative sugar transporter membrane protein. predicted role: transport
AEZ53979.1 (421 aa, - strand): putative sugar transporter sugar binding protein. predicted role: biosynthetic, additional
AEZ53980.1 (302 aa, - strand): putative hydrolase
AEZ53981.1 (279 aa, + strand): putative transcriptional regulator. predicted role: regulatory

Assembly line
Module 0 on slnA1 (PKS modular): ketosynthase - acyltransferase - ACP
Module 1 on slnA1 (PKS modular): ketosynthase - acyltransferase - dehydratase - ketoreductase - ACP
Module 2 on slnA1 (PKS modular): ketosynthase - acyltransferase - dehydratase - enoylreductase - ketoreductase - ACP
Module 3 on slnA2 (PKS modular): ketosynthase - acyltransferase - dehydratase - ketoreductase - ACP
Module 4 on slnA2 (PKS modular): ketosynthase - acyltransferase - dehydratase - enoylreductase - ketoreductase - ACP
Module 5 on slnA3 (PKS modular): ketosynthase - acyltransferase - ACP
Module 6 on slnA3 (PKS modular): ketosynthase - acyltransferase - ketoreductase - ACP
Module 7 on slnA4 (PKS modular): ketosynthase - acyltransferase - ACP
Module 8 on slnA5 (PKS modular): ketosynthase - acyltransferase - dehydratase - enoylreductase - ketoreductase - ACP
Module 9 on slnA5 (PKS modular): ketosynthase - acyltransferase - ketoreductase - ACP
Module 10 on slnA6 (PKS modular): ketosynthase - acyltransferase - dehydratase - ACP
Module 11 on slnA7 (PKS modular): ketosynthase - acyltransferase - ketoreductase - ACP
Module 12 on slnA8 (PKS modular): ketosynthase - acyltransferase - ketoreductase - ACP
Module 13 on slnA8 (PKS modular): ketosynthase - acyltransferase - dehydratase - enoylreductase - ketoreductase - ACP
Module 14 on slnA9 (PKS modular): ketosynthase - acyltransferase - ketoreductase - ACP
Module 15 on slnA9 (PKS trans at): ketosynthase

References: PMID 22156425